SynGO synapse annotation of Gabra1
GO-CAM causal activity model. Organism: Rattus norvegicus.
Rationale: GABA A alpha 6 subunit detection with immuno EM in Golgi cell terminals and mossy fiver terminals. Authors do not explicitly say whether immonereactivity is pre- or postsynaptic. However figures suggest both pre and post. 22/11/2017 Pim - The data presented in this paper shows clear localization to the synaptic specialization of GABA a1 and a6 subunits. However, as the expert noticed, whether this localization related to pre- or postsynaptic localization is not clear. The authors seem to spend an entire section in the discussion on this topic ("Comparison of the pre- and postembedding immunogold localization of receptors"): "However, in the postembedding method the surface of the ultrathin section is reacted and the particles can be displaced from the epitope(s) by -20 nm, which is greater than the width of the membrane. Therefore, the postembedding immunogold method is not reliable to determine the location of the epitope(s) in relation to the two faces of the plasma membrane. " Unfortunately, synapses are always immuno-negative with the pre-embedding method and synaptic observations were only made via postembedding. 23/11/2017 Pim - Based on the known transmembrane topology of the protein, the "integral component of ... membrane" term was chosen.. Experimental description: Nine female Wistar rats (120-200 gm) were anesthetized with Sagatal (pentobarbitone sodium, 220 mg/kg, i.p.) and perfused through the heart with 0.9% saline followed by the fixative containing 4% p-formaldehyde, 0.05% glutaraldehyde, and -0.2% picric acid dissolved in 0.1 M phos- phate buffer (PB), pH 7.4, for 7-15 min (Somogyi et al., 1989). After perfusion, the brains were removed and blocks from the vermis of the cerebellar cortex were cut out and washed in several changes of 0.1 M PB

Annotated activities:
1. activity of Gabra1 [electron microscopy, immunodetection assay: PMID 8613776]
   occurs in: postsynaptic specialization membrane (part of GABA-ergic synapse (part of cerebellum)) [PMID 8613776]

Gene products: Gabra1